NFATC2IP (Homo sapiens): relations recorded in Comparative Toxicogenomics Database

NFATC2IP is affected by 17beta-estradiol [PMID 19167446]; Enterolactone [PMID 19167446]; FR900359 [PMID 37730182]; Lactic Acid [PMID 30851411]; bisphenol A [PMID 31601247, 33670352, 36232920]; caffeine [PMID 35688186]; coumarin [PMID 35688186]; coumestrol [PMID 19167446]; cyclosporin A [PMID 25562108]; ivermectin [PMID 32959892]; leflunomide [PMID 28988120]; nickel atom [PMID 24768652]; niclosamide [PMID 36318118]; quercetin [PMID 35688186]; resorcinol [PMID 22623647]; tert-butyl hydroperoxide [PMID 15336504]; testosterone enanthate [PMID 17440010]; thimerosal [PMID 27188386]; torcetrapib [PMID 23228038]; valproic acid [PMID 23179753]; zebularine [PMID 19194470].